Atypical NF-kappaB pathway
Source: NCI Pathway Interaction Database, through Pathway Commons. Organism: Homo sapiens.
Genes (13): ARRB2, BCL3, BTRC, LCK, MAPK14, NFKB1, NFKBIA, PIK3CA, PIK3R1, REL, RELA, SRC, SYK
These relations were computed from reaction records, so a cited paper may support only one of the underlying steps.

Network:
- BTRC changes the state of NFKB1 [PMID 7479848, 7479976, 8550590, 8649784, 9535861, 9990853 and 7 more].
- Each of LCK, SRC, SYK changes the state of RELA [PMID 12429743, 12711606, 14534291].
- MAPK14 changes the state of RELA [PMID 8622692, 8668171, 9724653, 14580335].
- BTRC controls phosphorylation of NFKB1 [PMID 10835356].
- LCK controls phosphorylation of NFKB1 [PMID 12429743, 12711606, 14534291]; NFKBIA [PMID 7739562, 8797825, 9252186, 9792645, 10722693, 10754328 and 12 more].
- MAPK14 controls phosphorylation of ARRB2 [PMID 16308565]; NFKB1, NFKBIA [PMID 8622692, 8668171, 9724653, 14580335].
- SRC controls phosphorylation of NFKB1 [PMID 12429743, 12711606, 14534291]; NFKBIA [PMID 9792645, 12429743, 12711606, 14534291].
- SYK controls phosphorylation of NFKB1, NFKBIA [PMID 12429743, 12711606, 14534291].
- Found in complexes with one another: ARRB2, NFKB1, NFKBIA, RELA [PMID 9135156, 9556555, 9738011, 9751059, 11973130, 12620219 and 6 more].
- Found in complexes with one another: BCL3, NFKB1, RELA [PMID 16331275].
- Found in complexes with one another: NFKB1, REL [PMID 14743216, 15782119].
- Found in complexes with one another: NFKBIA, PIK3R1.
- Found in complexes with one another: PIK3CA, PIK3R1 [PMID 10372961, 10508235, 11114738, 13678960, 14681455, 15689573 and 7 more].